MNXR122020: flavanone 7-O-glucoside 2''-O-beta-L-rhamnosyltransferase

Reaction: UDP + H(+) + (2S)-hesperidin = UDP-beta-L-rhamnose + (2S)-hesperetin 7-O-beta-D-glucoside
Mass and charge balanced.
Compounds:
- UDP (MNXM1102128; chebi:58223), C9H11N2O12P2, charge -3, SMILES O=C1C=CN([C@@H]2O[C@H](COP(=O)([O-])OP(=O)([O-])[O-])[C@@H](O)[C@H]2O)C(=O)N1
- H(+) (MNXM1; mnx:PROTON), H, charge 1, SMILES [H+]
- (2S)-hesperidin (MNXM736507; chebi:28775), C28H34O15, charge 0, SMILES COC1=C(O)C=C([C@@H]2CC(=O)C3=C(C=C(O[C@@H]4O[C@H](CO[C@@H]5O[C@@H](C)[C@H](O)[C@@H](O)[C@H]5O)[C@@H](O)[C@H](O)[C@H]4O)C=C3O)O2)C=C1
- UDP-beta-L-rhamnose (MNXM1104675; chebi:83836), C15H22N2O16P2, charge -2, SMILES C[C@@H]1O[C@H](OP(=O)([O-])OP(=O)([O-])OC[C@H]2O[C@@H](N3C=CC(=O)NC3=O)[C@H](O)[C@@H]2O)[C@H](O)[C@H](O)[C@H]1O
- (2S)-hesperetin 7-O-beta-D-glucoside (MNXM1371262; chebi:59015), C22H24O11, charge 0, SMILES COC1=C(O)C=C([C@@H]2CC(=O)C3=C(C=C(O[C@@H]4O[C@H](CO)[C@@H](O)[C@H](O)[C@H]4O)C=C3O)O2)C=C1
EC numbers: 2.4.1.236 (flavanone 7-O-glucoside 2''-O-beta-L-rhamnosyltransferase); 2.4.1.M88

The same reaction in each source database:
- MetaCyc RXN-7759: UDP-beta-L-rhamnose + hesperitin-7-O-beta-D-glucoside => hesperidin + UDP + H+
- ModelSEED rxn24427 (flavanone 7-O-glucoside 2''-O-beta-L-rhamnosyltransferase; RXN-7759.c): UDP-L-rhamnose + hesperitin-7-O-beta-D-glucoside = UDP + Ciratin
